Cs(+)(in) + 2 hydrogencarbonate(in) + chloride(out) = Cs(+)(out) + 2 hydrogencarbonate(out) + chloride(in)
Rhea reaction RHEA:75071

Left side:
- Cs(+) [caesium(1+)] (inside): CHEBI:49547; formula Cs, charge 1; SMILES [Cs+]
- chloride (outside): CHEBI:17996; formula Cl, charge -1; SMILES [Cl-]
- 2 x hydrogencarbonate (inside): CHEBI:17544; formula CHO3, charge -1; SMILES O=C([O-])O
Right side:
- Cs(+) [caesium(1+)] (outside): CHEBI:49547; formula Cs, charge 1; SMILES [Cs+]
- chloride (inside): CHEBI:17996; formula Cl, charge -1; SMILES [Cl-]
- 2 x hydrogencarbonate (outside): CHEBI:17544; formula CHO3, charge -1; SMILES O=C([O-])O
Reaction SMILES (left to right): [Cs+].O=C([O-])O.O=C([O-])O.[Cl-]>>[Cs+].O=C([O-])O.O=C([O-])O.[Cl-]
Status: approved, transport across a membrane, chemically balanced.

Enzymes curated in Swiss-Prot (4 proteins, 4 organisms):
- Mus musculus (Mouse): Slc4a9, Anion exchange protein 4 (A0A494BA31; experimental; PMID:27114614)
- Homo sapiens (Human): SLC4A9, Anion exchange protein 4 (Q96Q91; by similarity)
- Oryctolagus cuniculus (Rabbit): SLC4A9, Anion exchange protein 4 (Q9GKY1; by similarity)
- Rattus norvegicus (Rat): Slc4a9, Anion exchange protein 4 (Q8K4V2; by similarity)

Literature: PMID:27114614
